Pathway figure: Role of TLR3, 7 and 9 in SS
Paper: Modulation of Apoptosis by Cytotoxic Mediators and Cell-Survival Molecules in Sjögren’s Syndrome. Hideki Nakamura, et al. Int J Mol Sci. 2018 Aug;19(8):2369. PMC6121505, F3
Automatic matches of the figure's words to Homo sapiens gene names (unchecked): TLR3, TLR9, TLR7, MYD88, TRAF6, TBK1, FADD, IRF3, IRF7, EGF
Automatic matches of the figure's words to Mus musculus gene names (unchecked): Tlr3, Tlr9, Tlr7, Myd88, Traf6, Tbk1, Rip, Fadd, Irf3, Irf7, Egf, Ifna

Caption: Role of TLR3, 7 and 9 in SS. Toll-like receptor3 (TLR3), which responds to double-strand RNA (dsRNA) of microbes, usually activates the NF-κB pathway and interferon regulatory factor (IRF) 3–7 downstream of Toll-IL-1 receptor domain-containing adaptor inducing IFN-β (TRIF). However, TLR3 also has the ability to induce apoptosis of SGECs by activating a RIP pathway that includes the assembly of FADD and the cleavage of caspase 3. Epidermal growth factor (EGF) and EGF-mediated heme oxygenase (HO)-2 and heat shock protein (HSP)-27 are candidates for the inhibition of TLR3-mediated apoptosis. Crucial roles are also played by TLR7 and TLR9 signaling, which respond to single-strand RNA (ssRNA) and to the CpG DNA of viruses in plasmatoid dendritic cells in exocrine glands in SS, myeloid differentiation factor (MyD) 88, and its downstream pathways including the NF-κB pathway and the phosphorylation of IRF7. NF-κB and IRF7 mediate the up-regulation of inflammatory cytokines and type I interferon (IFN) including IFN-α and IFN-β. Investigations into the detailed functions of TLR7–9 signaling in epithelial cells of patients with SS are in progress.
